PLK3 (polo-like kinase 3)
Signalling relations curated in SPIKE. Organism: Homo sapiens.

- Upstream: TP53 activates (+) PLK3 by transcription regulation. Automated transfer [Riley 2008, PMID 18431400]
- Interacts with: CDC25C (IP) [PMID 16189514]; TP53 (IP) [PMID 16713569]; TRIP13 (IP) [PMID 16189514]; CHEK2 (IP) [PMID 16189514]